Reaction: NAD+ + H2O + 3-Oxopropanoate <-> NADH + H+ + Malonate (SABIO-RK)

Rattus norvegicus: L-glutamate gamma-semialdehyde dehydrogenase (EC 1.2.1.88), Aldh4a1 (P0C2X9). Source: Pyrroline 5-carboxylate dehydrogenase of the mitochondrial matrix of rat liver. Purification, physical and kinetic characteristics (PMID 2211729).
  3-Oxopropanoate + H2O + NAD+ => NADH + Malonate + H+; tissue liver; pH 8.5; concentration(NAD+) 0.0005 M, Vmax 2.833e-09 M s^-1 g^-1, Vmax/Km(3-Oxopropanoate) 1.167e-06 s^-1 g^-1, specific enz. activity 0.0004517 katal g^-1, Km(3-Oxopropanoate) 0.0026 M